# EP400
Organism: Homo sapiens
Identifier: Q96L91
Protein name: E1A-binding protein p400

Regulation collected from pathway and interaction resources:
1. TRRAP (Transformation/transcription domain-associated protein) acts on EP400 [HPRD, PhosphoPoint, SPIKE; PMID 11509179, 17145710]
2. ATR (Serine/threonine-protein kinase ATR) acts on EP400 [SPIKE; PMID 18077418]
3. Signalling regulators without a cited paper, each activates EP400: CDK4, TRIB3 [PhosphoNetworks, Wang]
4. AR (Androgen receptor) regulates transcription of EP400 [HTRIdb; PMID 20610535]
5. STAT6 (Signal transducer and activator of transcription 6) regulates transcription of EP400 [PAZAR; PMID 21828071]
6. Binding partners, no direction known: ALAS1 [InnateDB, IntAct; PMID 25416956, 21516116]; MRGBP [HINT, SPIKE; PMID 12963728, 15647280, 33961781, 17145710]; MYC [HINT, HPRD, IntAct; PMID 11509179, 18413597]; RUVBL2 [HINT, IntAct, SPIKE; PMID 16601686, 33961781, 35271311]; TBC1D4 [HPRD, SPIKE; PMID 12421765]

Intercellular roles and location: intracellular, transmembrane